BRWD3 (bromodomain and WD repeat domain containing 3)
Signalling relations curated in SPIKE. Organism: Homo sapiens.

- Upstream: ATM regulates (effect not stated) BRWD3 by phosphorylation [Matsuoka 2007, PMID 17525332]